# ligand
Organism: Homo sapiens
Source: Cellinker, functional category of intercellular communication

Members (440):
- 2, ADCYAP1, ADIPOQ, ADM, ADM2, ADO, AGRP, AGT, AMELX, AMELY, AMH, ANGPT1, ANGPT2, ANGPT4, ANGPTL1, ANGPTL2, ANGPTL3, ANGPTL4, ANGPTL7, APELA, APOB, APOD, APOE, APOO, AREG, ARTN, AVP, BDNF, BMP10, BMP15, BMP2, BMP3, BMP4, BMP5, BMP6, BMP7, BMP8A, BMP8B, BPI, BTC, BTN1A1, C4B, CALCA, CALCB, CCK, CCL1, CCL11, CCL13, CCL14, CCL15
- CCL16, CCL17, CCL18, CCL19, CCL2, CCL20, CCL21, CCL22, CCL23, CCL24, CCL25, CCL26, CCL27, CCL28, CCL3, CCL3L1, CCL4, CCL4L1, CCL5, CCL7, CCL8, CCN1, CCN2, CCN3, CD40LG, CD59, CD5L, CGA, CLCF1, CNMD, CNTN4, CNTN6, CORT, CRH, CRLF1, CSF1, CSF2, CSF3, CSH1, CTF1, CX3CL1, CXCL1, CXCL10, CXCL11, CXCL12, CXCL13, CXCL2, CXCL3, CXCL5, CXCL6
- CXCL8, CXCL9, DBP, DEFB106B, DHH, DKK1, DKK2, DKK4, DRAXIN, EBI3, EDIL3, EDN1, EDN2, EDN3, EGF, ENHO, EPO, EREG, ETV5, FBLN1, FBLN2, FGF1, FGF10, FGF13, FGF16, FGF17, FGF18, FGF19, FGF2, FGF20, FGF21, FGF22, FGF23, FGF3, FGF4, FGF5, FGF6, FGF7, FGF8, FGF9, FGL1, FLT3LG, FRS3, FSHB, FSTL5, GAL, GALP, GAS6, GAST, GCG
- GDF1, GDF10, GDF11, GDF2, GDF3, GDF5, GDF6, GDF7, GDF9, GH1, GH2, GHRH, GHRL, GIP, GNRH1, GNRH2, GRN, GRP, GUCA2A, GUCA2B, HAPLN1, HCRT, HGF, HP, IAPP, IFNA10, IFNA13, IFNA14, IFNA16, IFNA17, IFNA2, IFNA21, IFNA4, IFNA5, IFNA6, IFNA7, IFNA8, IFNB1, IFNE, IFNG, IFNK, IFNL1, IFNL2, IFNL3, IFNW1, IGF1, IGF2, IGFBP7, IGFBPL1, IGFL3
- IGSF1, IGSF10, IHH, IL10, IL11, IL11RA, IL12A, IL12B, IL13, IL15, IL16, IL17A, IL17B, IL17C, IL17F, IL18, IL18BP, IL19, IL1A, IL1B, IL1F10, IL1RN, IL2, IL20, IL21, IL22, IL23A, IL24, IL25, IL26, IL27, IL3, IL31, IL33, IL34, IL37, IL4, IL5, IL6, IL7, IL9, IMPG2, INHA, INHBA, INHBC, INHBE, INS, INSL3, INSL5, KISS1
- KITLG, KNG1, LACRT, LAIR2, LEAP2, LEFTY2, LEP, LGALS3, LGALS9, LHB, LIF, LINGO4, LPA, LTA, LTBP3, MDK, MFGE8, MIA, MIF, MLN, MST1, MSTN, MT-RNR2, MXRA5, NDP, NGF, NMB, NMS, NMU, NODAL, NPFF, NPNT, NPPA, NPPB, NPPC, NPS, NPVF, NPY, NR0B2, NRG1, NRG2, NRG3, NRG4, NRTN, NTF3, NTF4, NTN1, NTN3, NTN4, NTS
- NXPH1, NXPH2, NXPH3, OBP2A, OLFM2, ORM1, OSM, OSTN, OXT, PAM, PCSK9, PDGFA, PDGFB, PDGFC, PDGFD, PDYN, PENK, PF4, PI16, PIP, PLA2G2A, PLG, PMCH, PNOC, POMC, POSTN, PPBP, PPY, PRL, PRLH, PROK1, PROK2, PSG4, PSG5, PSG6, PSG7, PSG9, PSPN, PTH, PTH2, PTHLH, PTN, PTPN6, PYY, QRFP, RARRES1, RARRES2, RETN, RGMA, RLN1
- RLN2, RLN3, RSPO1, RSPO2, RSPO3, RSPO4, S100A10, S100A4, S100A8, S100A9, SAA1, SCEL, SCGB1A1, SCGB3A1, SCGB3A2, SCT, SCUBE2, SEMA3A, SEMA3B, SEMA3C, SEMA3D, SEMA3E, SEMA3F, SEMA3G, SFTPD, SLC6A8, SLIT1, SLIT2, SLIT3, SLITRK1, SLURP1, SLURP2, SNX14, SOCS2, SOST, SPARC, SPP1, SST, TAC1, TAC3, TAC4, TGFA, TGFB1, TGFB2, TGFB3, THPO, TNF, TNFSF10, TNFSF9, TPSAB1
- TREML4, TRH, TSHB, TSLP, TXLNA, TYK2, UCN, UCN2, UCN3, UTS2, UTS2B, VEGFA, VEGFB, VEGFC, VEGFD, VIP, VWF, WFIKKN2, WNT1, WNT10A, WNT10B, WNT11, WNT16, WNT2, WNT2B, WNT3, WNT3A, WNT4, WNT5A, WNT5B, WNT6, WNT7A, WNT7B, WNT8A, WNT8B, WNT9A, WNT9B, XCL1, XCL2, ZPBP2